Relations of Homo sapiens 1D-myo-inositol 1,4-bisphosphate(4-) in HumanCyc, through Pathway Commons
The pairs below are inferred automatically from reactions and complexes. Any citations are for those, not for the pair itself.

1D-myo-inositol 1,4-bisphosphate(4-) is produced from 1-phosphatidyl-1D-myo-inositol 4-phosphate.